Starch and sucrose metabolism in Caenorhabditis elegans
Subsystem of Yilmaz2016 - Genome scale metabolic model - Caenorhabditis elegans (iCEL1273) (BioModels MODEL1604210000), a genome-scale metabolic model of Caenorhabditis elegans. It holds 15 reactions and 20 genes.

1. UDP-D-glucuronate carboxy-lyase (UDP-D-xylose-forming)
   H+ + UDP-D-glucuronate -> CO2 + UDP-D-xylose  (cytosol)
   Genes: sqv-1

2. cellobiose glucohydrolase
   Cellobiose + H2O -> 2 D-Glucose  (cytosol)
   Genes: klo-1 or klo-2

3. glycogenin; glycogen synthase
   UDPglucose -> non-branching glycogen + H+ + UDP  (cytosol)
   Genes: (M116.2 or gyg-1 or gyg-2) and gsy-1

4. 1,4-alpha-D-Glucan:1,4-alpha-D-glucan 6-alpha-D-(1,4-alpha-D-glucano)-transferase
   non-branching glycogen -> glycogen  (cytosol)
   Genes: T04A8.7

5. glycogen phosphorylase
   glycogen + 0.5 Phosphate -> 0.5 D-Glucose 1-phosphate + 0.5 Limited dextrin 1  (cytosol)
   Genes: pygl-1

6. dextrin transglycosylase
   Limited dextrin 1 -> Limited dextrin 2  (cytosol)
   Genes: agl-1

7. Dextrin 6-alpha-D-glucanohydrolase
   Limited dextrin 2 + 0.2 H2O -> 0.2 beta-D-Glucose + 0.8 Limited dextrin 3  (cytosol)
   Genes: agl-1

8. dextrin phosphorylase
   Limited dextrin 3 + Phosphate -> D-Glucose 1-phosphate  (cytosol)
   Genes: pygl-1

9. maltose glucohydrolase
   H2O + Maltose -> 2 alpha-D-Glucose  (cytosol)
   Genes: aagr-1 or aagr-2

10. trehalose 6-phosphate synthase
   alpha-D-Glucose 6-phosphate + UDPglucose -> H+ + alpha,alpha'-Trehalose 6-phosphate + UDP  (cytosol)
   Genes: tps-1 or tps-2

11. Trehalose-6-phosphate phosphohydrolase
   H2O + alpha,alpha'-Trehalose 6-phosphate -> Phosphate + Trehalose  (cytosol)
   Genes: gob-1

12. alpha,alpha-trehalose glucohydrolase
   H2O + Trehalose -> 2 D-Glucose  (cytosol)
   Genes: tre-1 or tre-2 or tre-3 or tre-4 or tre-5

Boundary reactions, cytosol, leaves the system: glycogen; Trehalose; UDP-D-xylose.